Pathway figure: Preventive Effects of Beta-Cryptoxanthin, a Potent Antioxidant and Provitamin A Carotenoid, on Lifestyle-Related Diseases—A Central Focus on Its Effects on Non-Alcoholic Fatty Liver Disease (NAFLD)
Paper: Preventive Effects of β-Cryptoxanthin, a Potent Antioxidant and Provitamin A Carotenoid, on Lifestyle-Related Diseases—A Central Focus on Its Effects on Non-Alcoholic Fatty Liver Disease (NAFLD). Azusa Nishino, et al. Antioxidants (Basel). 2022 Jan;11(1):43. PMC8772992, F3
Possible Homo sapiens genes, matched automatically to the figure's text: RBP4, AKR1B10, LRAT, DGAT1, DGAT2, DHRS3, DHRS4, ADH1A, RDH10, RDH5, ADH1B, ADH1C, RDH11, ALDH1A1, ALDH1A2, ALDH1A3, CYP26A1, CYP26B1, CRABP1, CRABP2, RARB, RXRB

Caption: Intracellular metabolic pathway of retinoid in the liver: The all-trans-retinol binds to cellular retinol-binding protein (CRBP) and is esterized by lecithin retinol acyltransferase (LRAT) and diacylglycerol acyltransferases (DGAT1, DGAT2) for intracellular storage, whereas retinol bound with retinol-binding protein 4 (RBP4) is transported into other tissues via blood circulation. Retinol is oxidized into all-trans-retinoic acid in the liver via two stages as follows: The reversible oxidation/reduction between retinol and retinal is regulated by three kinds of enzymes: (i) retinal dehydrogenases (RDH5, RDH10, RDH11), (ii) alcohol dehydrogenases (ADH1A, ADH1B, ADH1C); and (iii) membrane-bound short-chain dehydrogenases (DHRS3, DHRS4). The irreversible oxidation of retinal to all-trans-retinoic acid is maintained by retinaldehyde dehydrogenases 1 (ALDH1A1, ALDH1A2 and ALDH1A3). All-trans-retinoic acid, which binds to cellular retinoic acid-binding proteins (CRABP1 and CRABP2), is eliminated from the body by the cytochrome P450 (CYP26A1 and CYP26B1)-dependent oxidation. After entering the nucleus, all-trans-retinoic acid binds to a retinoic acid receptor/retinoic X receptor (RAR/RXR) heterodimer and stimulates transcription of target genes. In NAFL and NASH, the (+) symbol means an increased expression of aldo-keto reductase 1 B10 (AKR1B10), whereas the (−) symbol means a reduced expression of retinaldehyde dehydrogenase 1. Provitamin A is metabolized to all-trans-retinal by β-carotene 15,15′-monooxygenase 1 (BCMO-1) in vitamin A deficient states such as NAFL and NASH.
